MNXR132631: D-xylose 1-dehydrogenase (NADP(+), D-xylono-1,5-lactone-forming)

Reaction: D-xylono-1,5-lactone (MNXM1737) + H(+) (MNXM1) + NADPH (MNXM738702) = NADP(+) (MNXM5) + aldehydo-D-xylose (MNXM734573)
Mass and charge balanced.
Compounds:
- D-xylono-1,5-lactone (MNXM1737; chebi:15867), C5H8O5, charge 0, SMILES O=C1OC[C@@H](O)[C@H](O)[C@H]1O
- H(+) (MNXM1; mnx:PROTON), H, charge 1, SMILES [H+]
- NADPH (MNXM738702; chebi:57783), C21H26N7O17P3, charge -4, SMILES NC(=O)C1=CN([C@@H]2O[C@H](COP(=O)([O-])OP(=O)([O-])OC[C@H]3O[C@@H](N4C=NC5=C4N=CN=C5N)[C@H](OP(=O)([O-])[O-])[C@@H]3O)[C@@H](O)[C@H]2O)C=CC1
- NADP(+) (MNXM5; chebi:58349), C21H25N7O17P3, charge -3, SMILES NC(=O)C1=CC=C[N+]([C@@H]2O[C@H](COP(=O)([O-])OP(=O)([O-])OC[C@H]3O[C@@H](N4C=NC5=C4N=CN=C5N)[C@H](OP(=O)([O-])[O-])[C@@H]3O)[C@@H](O)[C@H]2O)=C1
- aldehydo-D-xylose (MNXM734573; chebi:15936), C5H10O5, charge 0, SMILES O=C[C@H](O)[C@@H](O)[C@H](O)CO
EC numbers: 1.1.1.179 (D-xylose 1-dehydrogenase (NADP(+), D-xylono-1,5-lactone-forming)); 1.1.1.376 (L-arabinose 1-dehydrogenase [NAD(P)(+)]); 1.1.1.47 (glucose 1-dehydrogenase [NAD(P)(+)])

The same reaction in each source database:
- SABIO-RK 1615: NADP+ + D-Xylose = H+ + NADPH + D-Xylonolactone
- VMH HMR_4594: Nicotinamide adenine dinucleotide phosphate + aldehydo-D-xylose => h + Nicotinamide adenine dinucleotide phosphate - reduced + D-Xylonolactone
